SynGO synapse annotation of Unc13a
Organism: Mus musculus
Type: Gene Ontology causal activity model
Rationale: Localization of Munc13 isoforms at the calyx of Held synapse. - Fig.1 shows localization of native protein with subtype-specific antibodies. Strong colocalization with the presynaptic marker VGlut1 together with a lack of staining of the postsynaptic MNTB cell body strongly support a presynaptic localization. - Fig.2/3 shows localization of genetically encoded EGFP attached to native mouse Munc13 paralogs. Strong colocalization with the presynaptic markers VGlut1 and Bassoon together with a lack of staining of the postsynaptic MNTB cell body strongly support a presynaptic localization. Table 1 presents a quantification of Munc13-1 staining intensity at Bassoon-immunoreactive active zones, demonstrating a high degree of localization to the presynaptic active zone.. Experimental description: Figure 1 shows expression of Munc13-1 in mouse calyx of Held synapses. As a negative control for the antibody staining calyces from Munc13-1 KO mice were used. The mice have been described previously (Augustin et al., 2001; Varoqueaux et al., 2002). Fig.2 and Fig.3 show localization of genetically encoded EGFP attached to native mouse Munc13 paralogs. Munc13-XFP mice have been described previously (Kalla et al., 2006; Cooper et al., 2012).
Gene products: Unc13a

Annotated activities:
1. activity of Unc13a [PMID 23658173]
   occurs in: presynaptic active zone (part of calyx of Held) [PMID 23658173]